Possible Homo sapiens genes, matched automatically to the figure's text: G6PD, HK2, HK1, MAVS, OGT, TBK1, IRF1, IRF3, IRF7

Caption: RLR activation by virus infection or immunostimulatory dsRNA promotes glucose uptake into cells. Furthermore, activated RIG-I displaces HK2 from MAVS, thereby inhibiting glycolysis, which leads to lower lactate levels and reverses lactate-mediated inhibition of MAVS. MAVS regulates glucose metabolism in multiple ways. MAVS diverts glucose flux from the glycolytic pathway to the pentose-phosphate pathway (PPP) through an interaction with G6PD at peroxisomes, and to the hexosamine biosynthesis pathway (HBP) through binding to GFPT at MAMs. HBP-generated UDP-GlcNAc enhances MAVS signaling through O-linked GlcNAcylation (G) of MAVS. The metabolic intermediates succinyl-CoA and fumarate promote MAVS activation through succinylation (SucK) at K7 and succination (2SC) at C46 and C283, respectively. The TCA cycle derivative itaconate promotes RLR signaling through inhibition of SDH, which induces the release of mtRNA, which is subsequently sensed by RLRs. Low glucose levels can promote IFN induction through AMPK-mediated phosphorylation (P) of TBK1 at S511. AAS: aspartate-argininosuccinate shunt; AMPK: AMP-activated kinase; F6P: fructose-6-phosphate; G6P: glucose-6-phosphate; G6PD: G6P dehydrogenase; GFPT: glutamine-F6P transaminase; HK1/2: hexokinase 1 or 2; OGT: protein O-GlcNAc transferase; SDH: succinate dehydrogenase; UDP-GlcNAc: uridine diphosphate N-acetylglucosamine; mtRNA: mitochondrial RNA
Paper: The RIG-I-like receptor family of immune proteins. Mariska van Huizen, et al. Mol Cell. 2025 Oct 16;85(20). PMC12616489, F3
Pathway figure: MAVS plays a central role in integrating RLR signaling and metabolism
